MNXR199370: reaction in the MetaNetX namespace

Reaction: nitric oxide + N(delta)-hydroxy-N(omega)-methyl-L-citrulline + Acceptor = a reduced one electron carrier + N(delta)-hydroxy-N(omega)-methyl-N(omega)-nitroso-L-citrulline
Not balanced or not checked.
Compounds:
- nitric oxide (MNXM1107902; chebi:16480), NO, charge 0, SMILES [N]=O
- N(delta)-hydroxy-N(omega)-methyl-L-citrulline (MNXM747035; chebi:143210), C7H15N3O4, charge 0, SMILES CNC(=O)N(O)CCC[C@H]([NH3+])C(=O)[O-]
- Acceptor (MNXM8975; keggC:C00028)
- a reduced one electron carrier (MNXM1134311; metacycM:Donor-H1), H4*, charge 0, SMILES [H][*]([H])([H])[H]
- N(delta)-hydroxy-N(omega)-methyl-N(omega)-nitroso-L-citrulline (MNXM747034; chebi:143209), C7H14N4O5, charge 0, SMILES CN(N=O)C(=O)N(O)CCC[C@H]([NH3+])C(=O)[O-]

The same reaction in each source database:
- MetaCyc RXN-22537: Ndelta-hydroxy-Nomega-methyl-Nomega'-nitroso-L-citrulline + a reduced one electron carrier => Ndelta-hydroxy-Nomega-methyl-L-citrulline + nitric oxide + an oxidized electron carrier
